MNXR149272: R05671

Reaction: N(6),N(6),O-tridemethylpuromycin 5'-phosphate (MNXM6338) + H2O (WATER) = 3'-Amino-3'-deoxy-AMP (MNXM734789) + L-tyrosine (MNXM76)
Mass and charge balanced.
Compounds:
- N(6),N(6),O-tridemethylpuromycin 5'-phosphate (MNXM6338; chebi:27830), C19H24N7O8P, charge 0, SMILES NC1=NC=NC2=C1N=CN2[C@@H]1O[C@H](COP(=O)(O)O)[C@@H](NC(=O)[C@@H](N)CC2=CC=C(O)C=C2)[C@H]1O
- H2O (WATER; mnx:WATER), H2O, charge 0, SMILES [H]O[H]
- 3'-Amino-3'-deoxy-AMP (MNXM734789; keggC:C07026), C10H15N6O6P, charge 0, SMILES NC1=NC=NC2=C1N=CN2[C@@H]1O[C@H](COP(=O)(O)O)[C@@H](N)[C@H]1O
- L-tyrosine (MNXM76; chebi:58315), C9H11NO3, charge 0, SMILES [NH3+][C@@H](CC1=CC=C(O)C=C1)C(=O)[O-]

The same reaction in each source database:
- ModelSEED rxn03941: L-Tyrosine + 3'-Amino-3'-deoxy-AMP = H2O + N6,N6,O-Trimethylpuromycin-5'-phosphate
- ModelSEED rxn06950 (R05671): L-Tyrosine + 3'-Amino-3'-deoxy-AMP = H2O + N6,N6,O-Trimethylpuromycin-5'-phosphate
